N-palmitoylglycine
Mus musculus, Comparative Toxicogenomics Database, MeSH C095773

Effects on cell and tissue processes:
- [Dronabinol affects lipid metabolic process] which results in decreased abundance of N-palmitoylglycine, in Hippocampus (PMID 29408467)
